rdh8a (ZFIN:ZDB-GENE-021115-3)
Organism: Danio rerio
Type: Gene Ontology causal activity model

Annotated activities:
- rdh8a has not estradiol 17-beta-dehydrogenase [NAD(P)+] activity [direct assay: PMID 15026171]
- rdh8a has not testosterone dehydrogenase (NAD+) activity [direct assay: PMID 15026171]